One subsystem of Published model iSS724, a genome-scale metabolic model of an organism that the file does not name: 1 reaction.
The model file names no subsystems; reactions are grouped by the subsystem or pathway that their identifiers have in BiGG, VMH, KEGG or MetaCyc, so a group may be only a fragment of its pathway.

- GAL1P + UTP ⇌ PPi + UDPGAL in the cytoplasm. Galactose 1 phosphate uridylyltransferase (EC 2.7.7.10, 2.7.7.64), no gene assigned.

Subsystem: Galactose metabolism